Asbestos, Crocidolite
Mesocricetus auratus, Comparative Toxicogenomics Database, MeSH D017638

Asbestos, Crocidolite results in increased expression of protein:
- FOSL2, MMP1, MMP9 (PMID 16966607)

Asbestos, Crocidolite results in increased phosphorylation of protein:
- MAPK1, MAPK3 (PMID 16966607)
